D-myo-inositol (1,3,4)-trisphosphate biosynthesis

Organism: Arabidopsis thaliana
Source: AraCyc 15.0

Reaction steps:
1. D-myo-inositol (1,4,5)-trisphosphate + ATP => H+ + D-myo-inositol (1,3,4,5)-tetrakisphosphate + ADP (EC 2.7.1.127; 2.7.1.127-RXN)
   no enzyme is linked to this step in the database
   follows step 2
2. D-myo-inositol (1,3,4,5)-tetrakisphosphate + H2O => D-myo-inositol (1,4,5)-trisphosphate + phosphate (EC 3.1.3.62; 3.1.3.62-RXN)
   no enzyme is linked to this step in the database
3. D-myo-inositol (1,3,4,5)-tetrakisphosphate + H2O => D-myo-inositol (1,3,4)-trisphosphate + phosphate (EC 3.1.3.56; RXN-8730)
   enzyme: inositol-polyphosphate 5-phosphatase, encoded by 5PTase12 (AT2G43900.1), AT1G71710.1, AT1G05470.1, 5PTase13 (AT1G05630.1), AT1G47510.1, AT4G18010.1; evidence: computational
   enzyme: D-myo-inositol (1,3,4,5)-tetrakisphosphate 5-phosphatase, encoded by IP5P1 (AT1G34120.2); evidence: computational, experimental, PMID 11402208
   enzyme: inositol-1,3,4,5-tetrakisphosphate 5-phosphatase, encoded by AT2G43900.2; evidence: computational
   follows step 1

Genes (7): 5PTase12, IP5PI, AT1G71710, CVP2, 5PTASE13, 5PTASE11, IP5PII

Identifier: PWY-6364
Pathway class: Cyclitol Biosynthesis
Evidence: experimental
References: PMID 3010126

Summary:
D-myo-inositol (1,4,5)-trisphosphate is a secondary messenger molecule used in signal transduction and lipid signaling in eukaryotic cells. It mediates the biological response of a large number of hormones and neurotransmitters in target cells by regulating calcium release from intracellular stores. D-myo-inositol (1,4,5)-trisphosphate is synthesized by hydrolysis of phosphatidylinositol 4,5-bisphosphate (PIP2), a phospholipid that is located in the plasma membrane, by the action of phospholipase C, as described in D-myo-inositol (1,4,5)-trisphosphate biosynthesis.

Once formed, the levels of D-myo-inositol (1,4,5)-trisphosphate are tightly regulated by two mechanisms.

In the first mechanism the compound is dephosphorylated to D-myo-inositol (1,4)-bisphosphate [PMID 6285891, 6095097], initiating a pathway that recycles the inositol moiety to the plasma membrane as posphatidylinositols (see D-myo-inositol (1,4,5)-trisphosphate degradation).

In the second mechanism, which is described here, D-myo-inositol (1,4,5)-trisphosphate is phosphorylated by inositol 1,4,5-trisphosphate 3-kinase to D-myo-inositol (1,3,4,5)-tetrakisphosphate. This compound has been suggested to have roles in controlling calcium homeostasis, transferring calcium between intracellular stores, and/or regulating calcium entry across the plasma membrane [PMID 1659392]. It may also play a role in regulating cross-talk between the calcium and other signaling pathways. A D-myo-inositol (1,3,4,5)-tetrakisphosphate-binding protein has been identified that can stimulate the GTPase activity of the ras and rap small GTP binding proteins [PMID 7637787, 9038348].

In fungi and in plants D-myo-inositol (1,3,4,5)-tetrakisphosphate is phosphorylated further to D-myo-inositol 1,3,4,5,6-pentakisphosphate and eventually 1D-myo-inositol 1,2,3,4,5,6-hexakisphosphate [PMID 2550825, 2548474], as described in 1D-myo-inositol hexakisphosphate biosynthesis I (from Ins(1,4,5)P3). However, in mammals D-myo-inositol (1,3,4,5)-tetrakisphosphate is cleaved to D-myo-inositol (1,3,4)-trisphosphate [PMID 3010126], and synthesis of 1D-myo-inositol 1,2,3,4,5,6-hexakisphosphate proceeds from there, as described in 1D-myo-inositol hexakisphosphate biosynthesis II (mammalian).

D-myo-inositol (1,3,4)-trisphosphate also acts as a link between the degree and duration of receptor-dependent phospholipase C activation (expressed as levels of D-myo-inositol (1,4,5)-trisphosphate and thus D-myo-inositol (1,3,4)-trisphosphate) and the generation of other second messenger compounds such as D-myo-inositol (1,4,5,6)-tetrakisphosphate and D-myo-inositol (3,4,5,6)-tetrakisphosphate (see D-myo-inositol (1,4,5,6)-tetrakisphosphate biosynthesis and D-myo-inositol (3,4,5,6)-tetrakisphosphate biosynthesis).
